Organism: Caldicellulosiruptor saccharolyticus (strain ATCC 43494 / DSM 8903 / Tp8T 6331)

Member: Glycogen synthase, gene glgA (Csac_0781), UniProt A4XHL5, EC 2.4.1.21
  [(1->4)-alpha-D-glucosyl](n) + ADP-alpha-D-glucose = [(1->4)-alpha-D-glucosyl](n+1) + ADP + H(+) [RHEA:18189]
  Evidence for the pathway: by sequence model

Pathway: glycogen biosynthesis (glycan biosynthesis) in Caldicellulosiruptor saccharolyticus (strain ATCC 43494 / DSM 8903 / Tp8T 6331).
